Triglycerides
Clarias batrachus, Comparative Toxicogenomics Database, MeSH D014280

Effects on cell and tissue processes:
- [Chlorpyrifos results in decreased triglyceride homeostasis] which results in increased abundance of Triglycerides, in Serum (PMID 27810534)
- [Monocrotophos results in decreased triglyceride homeostasis] which results in increased abundance of Triglycerides, in Serum (PMID 27810534)
